Possible Homo sapiens genes, matched automatically to the figure's text: NF2, SAV1, MST1, LATS1, LATS2

Caption: The overview of Hippo-Yap signaling pathway. (a) YAP and TAZ are phosphorylated and held in cytoplasm when the Hippo-YAP pathway is at the “ON” status. (b) Unphosphorylated YAP and TAZ accumulate in the nucleus with TEAD when the Hippo-Yap pathway is at the “OFF” status.
Paper: How Hippo Signaling Pathway Modulates Cardiovascular Development and Diseases. Wenyi Zhou, et al. J Immunol Res. 2018;2018:3696914. PMC5822808, F1
Pathway figure: Overview of Hippo-Yap signaling pathway
